Text mining of the figure suggests these Homo sapiens genes: ARPP19, MOS, MYT1, WEE1, CDK1

Caption: Diverse signalling pathways initiated by maturation initiation hormones (MIHs) lead to a universal biochemical core, activating maturation promoting factor (MPF). Due to the diversity of molecular pathways controlling the resumption of meiosis, this scheme is not exhaustive but is based on a few examples among those studied. MIHs are released from somatic cells near the oocyte (follicle cells, ectoderm cells or others) in response to hormonal (luteinizing hormone (LH) in vertebrates or gonad-stimulating substance (GSS) in starfish) and environmental inputs (dark/light transition, temperature, sea water, etc.). MIH molecules have different identities between species, and the types of receptors mediating the MIH action are also diverse; see text for details. In amphibian and fish oocytes, steroids recruit canonical nuclear receptors unusually associated with membranes in oocytes, but also progestin-specific membrane receptors most probably acting through Gαi and Gβγ. MIH receptor activation leads either to the downregulation of adenylate cyclase, a decrease in cAMP level and PKA activity in vertebrates, or the opposite regulation in various species of hydrozoans or nemerteans. In vertebrates, PKA substrates dephosphorylated following the drop in PKA activity include Arpp19 in Xenopus, Cdc25 in Xenopus and mouse, and Wee1B in mouse. PKA substrates remain to be identified in species where PKA activity increases. In starfish, the dissociation of Gαi from Gβγ activates phosphoinositide 3-kinase (PI3K) which leads to serum- and glucocorticoid-regulated kinase (SGK) activation, independently of cAMP and PKA. In other species, cytoplasmic calcium release is critical in the pathway. In many vertebrate oocytes, the drop in PKA activity indirectly activates the synthesis of new proteins required for MPF activation, such as Cyclin B1 and, in Xenopus, the kinase Mos. In many other species, MPF is activated without the need for new synthesized proteins. The final step of MPF activation (orange box) is common to all animals. Cyclin B-Cdk1 is activated by Cdk1 dephosphorylation at T14 and Y15 due to the reverse of the balance of activities between its regulators, the phosphatase Cdc25 and the kinases Wee1/Myt1. This activation is accelerated by an auto-amplification loop. In parallel, the Cdk1 opposing enzyme, the PP2A phosphatase, is inhibited by Arpp19 phosphorylated by the kinase Greatwall (Gwl).
Paper: Managing the Oocyte Meiotic Arrest—Lessons from Frogs and Jellyfish. Catherine Jessus, et al. Cells. 2020 May;9(5):1150. PMC7290932, F1
Pathway figure: Diverse signalling pathways initiated by maturation initiation hormones (MIHs) lead to a universal biochemical core, activating maturation promoting factor (MPF)
